Organism: Aromatoleum aromaticum (strain DSM 19018 / LMG 30748 / EbN1) (Azoarcus sp. (strain EbN1))

Sub-pathway: ADP-L-glycero-beta-D-manno-heptose from D-glycero-beta-D-manno-heptose 7-phosphate
Step 4 of 4: ADP-L-glycero-D-manno-heptose-6-epimerase, gene hldD (AZOSEA22680), UniProt Q5P2S1, EC 5.1.3.20
  ADP-D-glycero-beta-D-manno-heptose = ADP-L-glycero-beta-D-manno-heptose [RHEA:17577]
  Cofactors: NADP(+)
  Function: Catalyzes the interconversion between ADP-D-glycero-beta-D-manno-heptose and ADP-L-glycero-beta-D-manno-heptose via an epimerization at carbon 6 of the heptose.
  Evidence for the pathway: by sequence model

Pathway: ADP-L-glycero-beta-D-manno-heptose biosynthesis (nucleotide-sugar biosynthesis) in Aromatoleum aromaticum (strain DSM 19018 / LMG 30748 / EbN1) (Azoarcus sp. (strain EbN1)).
